MNXR104227: N-acetylglucosamine-6-sulfatase, lysosomal

Reaction: Heparan sulfate, degradation product 5 + H2O = Heparan sulfate, degradation product 6 + sulfate
Not balanced or not checked.

The same reaction in each source database:
- BiGG S6TASE2ly (N-acetylglucosamine-6-sulfatase, lysosomal): H+ + Heparan sulfate, degradation product 6 + Sulfate = H2O H2O + Heparan sulfate, degradation product 5
